ndr2 (ZFIN:ZDB-GENE-990415-181)
Organism: Danio rerio
Type: Gene Ontology causal activity model

Annotated activities:
- ndr2 acts causally upstream of or within hypothalamus development [mutant phenotype: PMID 11239427]
- ndr2 acts causally upstream of or within animal organ morphogenesis [mutant phenotype: PMID 12642489]
- ndr2 acts causally upstream of or within mesendoderm development [mutant phenotype: PMID 12642489]
- ndr2 acts causally upstream of or within inner ear development [genetic interaction: PMID 12588855]
- ndr2 acts causally upstream of or within lens placode formation involved in camera-type eye formation [mutant phenotype: PMID 9007234]
- ndr2 acts causally upstream of or within mesoderm formation [mutant phenotype: PMID 18579681]
- ndr2 acts causally upstream of or within retina development in camera-type eye [mutant phenotype: PMID 12538521]
- ndr2 acts causally upstream of or within cell fate determination [mutant phenotype: PMID 12642489]
- ndr2 acts causally upstream of or within embryonic eye morphogenesis [mutant phenotype: PMID 30555080]
- ndr2 acts causally upstream of or within Spemann organizer formation [mutant phenotype: PMID 10704853]
- ndr2 acts causally upstream of or within heart looping [mutant phenotype: PMID 9334285]
- ndr2 acts causally upstream of or within floor plate development [mutant phenotype: PMID 9007234]
- ndr2 acts causally upstream of or within cell fate commitment [genetic interaction: PMID 12879074]
- ndr2 acts causally upstream of or within brain morphogenesis [mutant phenotype: PMID 9007238]
- ndr2 acts causally upstream of or within anterior/posterior pattern specification [genetic interaction: PMID 12588855]
- ndr2 acts causally upstream of or within determination of left/right symmetry [mutant phenotype: PMID 10903181]
- ndr2 acts causally upstream of or within notochord development [mutant phenotype: PMID 9007234]
- ndr2 acts causally upstream of or within notochord formation [direct assay: PMID 17208216]
- ndr2 acts causally upstream of or within retinal ganglion cell axon guidance [mutant phenotype: PMID 9007260]
- ndr2 acts causally upstream of or within floor plate formation [mutant phenotype: PMID 10694427]
- ndr2 acts causally upstream of or within embryonic heart tube morphogenesis [mutant phenotype: PMID 9334285]
- ndr2 acts causally upstream of or within dorsal/ventral pattern formation [direct assay: PMID 22522081]
- ndr2 acts causally upstream of or within telencephalon development [mutant phenotype: PMID 11239427]
- ndr2 acts causally upstream of or within regulation of BMP signaling pathway (part of heart jogging) [mutant phenotype: PMID 9334285]